Pyruvate fermentation to lactate in Clostridium acetobutylicum (strain ATCC 824 / DSM 792 / JCM 1419 / IAM 19013 / LMG 5710 / NBRC 13948 / NRRL B-527 / VKM B-1787 / 2291 / W)

Class: Fermentation

Sub-pathway: (S)-lactate from pyruvate
Step 1 of 1: L-lactate dehydrogenase 1, gene ldh1 (CA_C0267), UniProt Q97MD1, EC 1.1.1.27
  (S)-lactate + NAD(+) = pyruvate + NADH + H(+) [RHEA:23444]
  Regulation: Allosterically activated by fructose 1,6-bisphosphate (FBP).
  Location: Cytoplasm
  Function: Catalyzes the conversion of lactate to pyruvate.
  Evidence for the pathway: by sequence model
Step 1 of 1: L-lactate dehydrogenase 2, gene ldh2 (CA_C3552), UniProt Q97DC6, EC 1.1.1.27
  (S)-lactate + NAD(+) = pyruvate + NADH + H(+) [RHEA:23444]
  Regulation: Allosterically activated by fructose 1,6-bisphosphate (FBP).
  Location: Cytoplasm
  Evidence for the pathway: by sequence model
